Candidate Homo sapiens genes, from OCR of the figure and alias matching: ZBP1, RIPK1, RIPK3, NLRP3, MLKL, GSDMD

Caption: The mechanisms of PEDV regulating the PANoptosis pathway. PEDV infection generates Z-RNA and releases mtDNA, which can be sensed by ZBP1 and triggers the assembly of PANoptosome. ZBP1 promotes mitochondrial damage as well as ROS-mediated oxidative stress, which in turn facilitates the formation of the ZBP1-mediated PANoptosome
Paper: Porcine Epidemic Diarrhea-Virus-Induced Cell Death: Mechanistic Insights and Therapeutic Strategies. Miao Zhang, et al. Vet Sci. 2025 Nov;12(11). PMC12656797, F4
Pathway figure: Mechanisms of PEDV regulating the PANoptosis pathway
